Causal activity model. Organism: Mus musculus.

1. activity of PR:000050230 [PMID 31548312]
   is causally upstream of or within, negative effect (-) step 2 (protein localization to nucleus) [PMID 31548312]

2. protein localization to nucleus
   input: Foxo1 [PMID 31548312]

Gene products: Foxo1

Model: enabled by mAKT2/iso1/Phos1 Mmus